Itga1
Organism: Mus musculus
Protein name: Integrin alpha-1

Ligands in cell-cell communication lists:
Lama1 (Laminin subunit alpha-1): listed by Cain 2020, CellTalkDB, ConnectomeDB2025, LIANA mouse consensus, NicheNet v1, OmniPath ligrecextra, Skelly 2018; inferred from the human pair; PMID 9688542
Col2a1 (Collagen alpha-1(II) chain): listed by Cain 2020, CellTalkDB, ConnectomeDB2025, NicheNet v1, OmniPath ligrecextra, Skelly 2018; inferred from the human pair; stimulation; PMID 10986291, 16043429, 32196115
Col1a1 (Collagen alpha-1(I) chain): listed by Cain 2020, ConnectomeDB2025, NicheNet v1, OmniPath ligrecextra, Skelly 2018; inferred from the human pair; PMID 16043429, 10617582, 10464311
Col4a1 (Collagen alpha-1(IV) chain): listed by Cain 2020, ConnectomeDB2025, NicheNet v1, OmniPath ligrecextra, Skelly 2018; inferred from the human pair; stimulation; PMID 8223488
Col8a1 (Collagen alpha-1(VIII) chain): listed by Cain 2020, CellTalkDB, ConnectomeDB2025, OmniPath ligrecextra, Skelly 2018; inferred from the human pair; PMID 12482545, 10666376, 16713569
Lamb1 (Laminin subunit beta-1): listed by Cain 2020, LIANA mouse consensus, NicheNet v1, OmniPath ligrecextra, Skelly 2018; predicted; stimulation; PMID 32196115
Matn1 (Matrilin-1): listed by Cain 2020, ConnectomeDB2025, LIANA mouse consensus, OmniPath ligrecextra, Skelly 2018; inferred from the human pair; PMID 10196235
Sema7a (Semaphorin-7A): listed by Cain 2020, ConnectomeDB2025, NicheNet v1, OmniPath ligrecextra, Skelly 2018; predicted; PMID 17377534, 7377534
Col1a2 (Collagen alpha-2(I) chain): listed by Cain 2020, ConnectomeDB2025, OmniPath ligrecextra, Skelly 2018; inferred from the human pair; stimulation; PMID 16043429, 32196115
Lama2 (Laminin subunit alpha-2): listed by Cain 2020, LIANA mouse consensus, OmniPath ligrecextra, Skelly 2018; stimulation; PMID 32196115
Col4a3 (Collagen alpha-3(IV) chain): listed by Cain 2020, OmniPath ligrecextra, Skelly 2018; PMID 32196115
Col4a4 (Collagen alpha-4(IV) chain): listed by Cain 2020, OmniPath ligrecextra, Skelly 2018; stimulation; PMID 32196115
Col5a1 (Collagen alpha-1(V) chain): listed by Cain 2020, OmniPath ligrecextra, Skelly 2018; stimulation; PMID 32196115
Col5a2 (Collagen alpha-2(V) chain): listed by Cain 2020, OmniPath ligrecextra, Skelly 2018; stimulation; PMID 32196115
Col6a1 (Collagen alpha-1(VI) chain): listed by Cain 2020, OmniPath ligrecextra, Skelly 2018; stimulation; PMID 32196115
Dusp18 (Dual specificity protein phosphatase 18): listed by Cain 2020, NicheNet v1, OmniPath ligrecextra; stimulation
Lamc1 (Laminin subunit gamma-1): listed by Cain 2020, LIANA mouse consensus, Skelly 2018
Sorbs1 (Sorbin and SH3 domain-containing protein 1): listed by Cain 2020, LIANA mouse consensus, Skelly 2018
Col4a5 (Collagen alpha-5(IV) chain): listed by Cain 2020, Skelly 2018
Col4a6: listed by Cain 2020, Skelly 2018
Col6a2 (Collagen alpha-2(VI) chain): listed by Cain 2020, Skelly 2018
Col6a3: listed by Cain 2020, Skelly 2018
Thbs1 (Thrombospondin-1): listed by CellTalkDB, ConnectomeDB2025; inferred from the human pair; PMID 10446179, 40083708
A0A5F8MPJ2: listed by OmniPath ligrecextra; PMID 32196115
Adam9 (Disintegrin and metalloproteinase domain-containing protein 9): listed by ConnectomeDB2025; inferred from the human pair; PMID 15361064
B1AVK5: listed by OmniPath ligrecextra; stimulation; PMID 32196115
Col3a1 (Collagen alpha-1(III) chain): listed by ConnectomeDB2025; inferred from the human pair; PMID 16043429
D3YWD1: listed by OmniPath ligrecextra; stimulation; PMID 32196115
D3Z7D5: listed by OmniPath ligrecextra; stimulation; PMID 32196115
F8VQJ3: listed by OmniPath ligrecextra; stimulation; PMID 32196115
Itgb1 (Integrin beta-1): listed by NicheNet v1; predicted
Lamc3 (Laminin subunit gamma-3): listed by NicheNet v1
Q63ZW6: listed by OmniPath ligrecextra; PMID 32196115
Vegfd (Vascular endothelial growth factor D): listed by OmniPath ligrecextra; PMID 32196115